Galnt7 (MGI:MGI:1349449)
GO-CAM causal activity model. Organism: Mus musculus.

Annotated activities:
- Galnt7 acts causally upstream of or within protein O-linked glycosylation [direct assay: PMID 11278534]
- Galnt7 has polypeptide N-acetylgalactosaminyltransferase activity [direct assay: PMID 11278534]